# 2,4,6-Triphenyl-1-hexene
KEGG compound C14561

[Properties]
  Formula: C24H24
  Exact mass: 312.1878
  Mol weight: 312.4474

[Cross-references]
  CAS: 18964-53-9
  PubChem: 17395561
  ChEBI: 34236
  NIKKAJI: J759.885H
